Relations of Homo sapiens TLK2 in PhosphoSitePlus, through Pathway Commons

TLK2 controls phosphorylation of ASF1A [PMID 20016786, 20068231, 24719451, 27251275, 29478807]; ASF1B [PMID 19413330, 20016786, 20068231, 22617229, 24667141, 24719451 and 2 more].
TLK2 has its phosphorylation controlled by CHEK1 [PMID 21851590, 23749302, 27251275].